Ortholog: signaling mucin MSB2
KEGG ortholog K19849
Symbol: MSB2

Pathways
- MAPK signaling pathway - yeast (map04011)

Genes in model organisms
- Saccharomyces cerevisiae (budding yeast): MSB2

Cross-references
- GO: 0005034

References
- O'Rourke SM and Herskowitz I. A third osmosensing branch in Saccharomyces cerevisiae requires the Msb2 protein and functions in parallel with the Sho1 branch. Mol Cell Biol 22:4739-49 (2002) PMID:12052881
- Pitoniak A et al. The signaling mucins Msb2 and Hkr1 differentially regulate the filamentation mitogen-activated protein kinase pathway and contribute to a multimodal response. Mol Biol Cell 20:3101-14 (2009) PMID:19439450
